5-((5-fluoro-2-oxo-1,2-dihydro-3H-indol-3-ylidene)methyl)-N-(2-hydroxy-3-morpholin-4-ylpropyl)-2,4-dimethyl-1H-pyrrole-3-carboxamide
Homo sapiens, Comparative Toxicogenomics Database, MeSH C513935

5-((5-fluoro-2-oxo-1,2-dihydro-3H-indol-3-ylidene)methyl)-N-(2-hydroxy-3-morpholin-4-ylpropyl)-2,4-dimethyl-1H-pyrrole-3-carboxamide results in decreased expression of mRNA:
- CCND2, CCND3 (PMID 17537993)

5-((5-fluoro-2-oxo-1,2-dihydro-3H-indol-3-ylidene)methyl)-N-(2-hydroxy-3-morpholin-4-ylpropyl)-2,4-dimethyl-1H-pyrrole-3-carboxamide results in decreased expression of protein:
- CCND2, CCND3 (PMID 17537993)

5-((5-fluoro-2-oxo-1,2-dihydro-3H-indol-3-ylidene)methyl)-N-(2-hydroxy-3-morpholin-4-ylpropyl)-2,4-dimethyl-1H-pyrrole-3-carboxamide results in decreased phosphorylation of protein:
- FLT3, RB1 (PMID 17537993)

Effects on cell and tissue processes:
- 5-((5-fluoro-2-oxo-1,2-dihydro-3H-indol-3-ylidene)methyl)-N-(2-hydroxy-3-morpholin-4-ylpropyl)-2,4-dimethyl-1H-pyrrole-3-carboxamide results in increased apoptotic process, in Blood, Cell Line, Tumor (PMID 17537993)
- palbociclib promotes the reaction [5-((5-fluoro-2-oxo-1,2-dihydro-3H-indol-3-ylidene)methyl)-N-(2-hydroxy-3-morpholin-4-ylpropyl)-2,4-dimethyl-1H-pyrrole-3-carboxamide results in increased apoptotic process], in Blood, Cell Line, Tumor (PMID 17537993)
- 5-((5-fluoro-2-oxo-1,2-dihydro-3H-indol-3-ylidene)methyl)-N-(2-hydroxy-3-morpholin-4-ylpropyl)-2,4-dimethyl-1H-pyrrole-3-carboxamide promotes the reaction [palbociclib results in decreased cell population proliferation], in Blood, Cell Line, Tumor (PMID 17537993)
- 5-((5-fluoro-2-oxo-1,2-dihydro-3H-indol-3-ylidene)methyl)-N-(2-hydroxy-3-morpholin-4-ylpropyl)-2,4-dimethyl-1H-pyrrole-3-carboxamide results in decreased cell population proliferation, in Blood, Cell Line, Tumor (PMID 17537993)
- 5-((5-fluoro-2-oxo-1,2-dihydro-3H-indol-3-ylidene)methyl)-N-(2-hydroxy-3-morpholin-4-ylpropyl)-2,4-dimethyl-1H-pyrrole-3-carboxamide results in increased negative regulation of mitotic cell cycle, in Blood, Cell Line, Tumor (PMID 17537993)
